Enzyme: Deleted entry
EC 1.5.1.14
Class: Oxidoreductases > Acting on the CH-NH group of donors > With NAD+ or NADP+ as acceptor

Comment
- Deleted entry: 1,2-didehydropipecolate reductase. Now included with EC 1.5.1.21 Delta1-piperideine-2-carboxylate reductase

History
- EC 1.5.1.14 created 1976, deleted 1989
